Armh3, Sting1, Gbf1, Pi4kb mouse PMID:36921576
Organism: Mus musculus
Type: Gene Ontology causal activity model
Gene products: Armh3, Gbf1, Gga2, Lyz2, Pi4kb, Sting1

Steps, upstream to downstream:
1. activity of Armh3 [PMID 36921576]
   is causally upstream of or within step 2 (establishment of protein localization) [PMID 36921576]
2. establishment of protein localization
   input: Pi4kb [PMID 36921576]
3. activity of Armh3 [PMID 36921576]
   is causally upstream of or within step 4 (Golgi to endosome transport) [PMID 36921576]
4. Golgi to endosome transport
   input: Sting1 [PMID 36921576]
5. activity of Armh3 [PMID 36921576]
   is causally upstream of or within step 6 (protein activation cascade) [PMID 36921576]
6. protein activation cascade
   input: Sting1 [PMID 36921576]
7. activity of Armh3 [PMID 36921576]
   is causally upstream of or within cGAS/STING signaling pathway [PMID 36921576]
8. protein binding, enabled by Armh3 [PMID 36921576]
   occurs in: Golgi apparatus [PMID 36921576]
9. protein binding, enabled by Sting1 [PMID 36921576]
   occurs in: Golgi apparatus [PMID 36921576]
10. activity of Armh3 [PMID 36921576]
   is causally upstream of or within response to virus [PMID 36921576]
11. activity of Gga2 [PMID 36921576]
   is causally upstream of or within Golgi to endosome transport [PMID 36921576]
12. activity of Lyz2 [PMID 36921576]
   is causally upstream of or within response to virus [PMID 36921576]
13. activity of Armh3 [PMID 36921576]
   occurs in: perinuclear region of cytoplasm [PMID 36921576]
14. activity of Armh3 [PMID 36921576]
   occurs in: Golgi apparatus [PMID 36921576]
15. activity of Gbf1 [PMID 36921576]
   occurs in: Golgi apparatus [PMID 36921576]
16. activity of Pi4kb [PMID 36921576]
   occurs in: Golgi apparatus [PMID 36921576]
17. activity of Sting1 [PMID 36921576]
   occurs in: Golgi apparatus [PMID 36921576]